Selenocysteinyl-tRNA(Sec) biosynthesis in Escherichia coli (strain SE11)

Class: Aminoacyl-tRNA biosynthesis

Sub-pathway: L-seryl-tRNA(Sec) from L-serine and tRNA(Sec)
Step 1 of 1: Serine--tRNA ligase, gene serS (ECSE_0951), UniProt B6I8W4, EC 6.1.1.11
  tRNA(Ser) + L-serine + ATP = L-seryl-tRNA(Ser) + AMP + diphosphate + H(+) [RHEA:12292]
  tRNA(Sec) + L-serine + ATP = L-seryl-tRNA(Sec) + AMP + diphosphate + H(+) [RHEA:42580]
  Location: Cytoplasm
  Function: Catalyzes the attachment of serine to tRNA(Ser). Is also able to aminoacylate tRNA(Sec) with serine, to form the misacylated tRNA L-seryl-tRNA(Sec), which will be further converted into selenocysteinyl-tRNA(Sec).
  Evidence for the pathway: by sequence model

Sub-pathway: selenocysteinyl-tRNA(Sec) from L-seryl-tRNA(Sec) (bacterial route)
Step 1 of 1: L-seryl-tRNA(Sec) selenium transferase, gene selA (ECSE_3868), UniProt B6I3G5, EC 2.9.1.1
  L-seryl-tRNA(Sec) + selenophosphate + H(+) = L-selenocysteinyl-tRNA(Sec) + phosphate [RHEA:22728]
  Cofactors: pyridoxal 5'-phosphate
  Location: Cytoplasm
  Evidence for the pathway: by sequence model
